4-amino-4-deoxy-alpha-L-arabinose undecaprenyl phosphate biosynthesis in Salmonella agona (strain SL483)

Class: Glycolipid biosynthesis

Sub-pathway: 4-amino-4-deoxy-alpha-L-arabinose undecaprenyl phosphate from UDP-4-deoxy-4-formamido-beta-L-arabinose and undecaprenyl phosphate
Step 1 of 2: Undecaprenyl-phosphate 4-deoxy-4-formamido-L-arabinose transferase, gene arnC (SeAg_B2434), UniProt B5EZH7, EC 2.4.2.53
  UDP-4-deoxy-4-formamido-beta-L-arabinose + di-trans,octa-cis-undecaprenyl phosphate = 4-deoxy-4-formamido-alpha-L-arabinopyranosyl di-trans,octa-cis-undecaprenyl phosphate + UDP [RHEA:27722]
  Location: Cell inner membrane; Multi-pass membrane protein
  Function: Catalyzes the transfer of 4-deoxy-4-formamido-L-arabinose from UDP to undecaprenyl phosphate. The modified arabinose is attached to lipid A and is required for resistance to polymyxin and cationic antimicrobial peptides.
  Evidence for the pathway: by sequence model
Step 2 of 2: Probable 4-deoxy-4-formamido-L-arabinose-phosphoundecaprenol deformylase ArnD, gene arnD (SeAg_B2436), UniProt B5EZH9, EC 3.5.1.n3
  4-deoxy-4-formamido-alpha-L-arabinopyranosyl di-trans,octa-cis-undecaprenyl phosphate + H2O = 4-amino-4-deoxy-alpha-L-arabinopyranosyl di-trans,octa-cis-undecaprenyl phosphate + formate [RHEA:27734]
  Function: Catalyzes the deformylation of 4-deoxy-4-formamido-L-arabinose-phosphoundecaprenol to 4-amino-4-deoxy-L-arabinose-phosphoundecaprenol. The modified arabinose is attached to lipid A and is required for resistance to polymyxin and cationic antimicrobial peptides.
  Evidence for the pathway: by sequence model
